Cefoxitin
Homo sapiens, Comparative Toxicogenomics Database, MeSH D002440

Cefoxitin affects the expression of mRNA:
- HLA-A, HLA-DPA1 (PMID 25811541)

Effects on cell and tissue processes:
- Cefoxitin results in decreased leukocyte chemotaxis, in Neutrophils (PMID 711612)
